Corynebacterium tuberculostearicum strain DSM 44922 (BioModels MODEL2407310001): Pyruvate metabolism
Organism: Corynebacterium tuberculostearicum
17 reactions and 16 genes.
The model assigns no subsystems; reactions are grouped by the KEGG pathway of their KEGG reaction, so a group may be only a fragment of its pathway.

1. Fumarase (FUM), EC 4.2.1.2
   Fumarate + H2O <=> L-Malate  (cytosol)
   Genes: WP_179386293.1

2. (S)-Malate:(acceptor) oxidoreductase (DMALRED), EC 1.1.5.4
   Flavin adenine dinucleotide oxidized + L-Malate => Flavin adenine dinucleotide reduced + Oxaloacetate  (cytosol)
   Genes: WP_005325195.1

3. Malate dehydrogenase (MDH), EC 1.1.1.299, 1.1.1.37
   L-Malate + Nicotinamide adenine dinucleotide <=> H+ + Nicotinamide adenine dinucleotide - reduced + Oxaloacetate  (cytosol)
   Genes: I6I74_RS02605

4. Phosphoenolpyruvate carboxykinase (GTP) (PEPCK_re), EC 4.1.1.32
   GTP + Oxaloacetate => CO2 + GDP + Phosphoenolpyruvate  (cytosol)
   Genes: trmB

5. Pyruvate kinase (PYK), EC 2.7.1.40
   ADP + H+ + Phosphoenolpyruvate => ATP + Pyruvate  (cytosol)
   Genes: WP_100067822.1

6. L-lactate dehydrogenase (LDH_L), EC 1.1.1.27
   L-Lactate + Nicotinamide adenine dinucleotide <=> H+ + Nicotinamide adenine dinucleotide - reduced + Pyruvate  (cytosol)
   Genes: WP_179387159.1

7. Pyruvate carboxylase (PC), EC 6.4.1.1
   ATP + Bicarbonate + Pyruvate => ADP + H+ + Oxaloacetate + Phosphate  (cytosol)
   Genes: WP_179387446.1

8. Pyruvate formate lyase (PFL), EC 2.3.1.54
   Coenzyme A + Pyruvate => Acetyl-CoA + Formate  (cytosol)
   Genes: WP_005327293.1 or WP_179386916.1 or (WP_005327293.1 and WP_179386916.1)

9. 2-isopropylmalate synthase (IPPS), EC 2.3.3.13
   3-Methyl-2-oxobutanoate + Acetyl-CoA + H2O => 3-Carboxy-3-hydroxy-4-methylpentanoate + Coenzyme A + H+  (cytosol)
   Genes: WP_179387279.1

10. Phosphotransacetylase (PTAr), EC 2.3.1.8
   Acetyl-CoA + Phosphate <=> Acetyl phosphate + Coenzyme A  (cytosol)
   Genes: WP_179387028.1

11. Acylphosphatase (2) (ACYP_2), EC 3.6.1.7
   Acetyl phosphate + H2O => Acetate + H+ + Phosphate  (cytosol)
   Genes: WP_034668477.1

12. Succinyl-CoA:acetate CoA transferase (SUCOAACTr), EC 2.8.3.18
   Acetate + Succinyl-CoA <=> Acetyl-CoA + Succinate  (cytosol)
   Genes: WP_179386945.1

13. Acetyl-CoA carboxylase (ACCOAC), EC 6.4.1.2
   Acetyl-CoA + ATP + Bicarbonate => ADP + Malonyl CoA + Phosphate  (cytosol)
   Genes: rsmD

14. Hydroxyacylglutathione hydrolase (GLYOX), EC 3.1.2.6
   H2O + (R)-S-Lactoylglutathione => Reduced glutathione + H+ + D-Lactate  (cytosol)
   Genes: WP_040424920.1

15. Glyoxalase I; Ni-dependent (GLYOX_1), EC 4.4.1.5
   (R)-S-Lactoylglutathione <=> Reduced glutathione + Methylglyoxal  (cytosol)

16. Glyoxalase III (GLYOX3), EC 4.2.1.130
   H2O + Methylglyoxal => H+ + D-Lactate  (cytosol)
   Genes: WP_179387433.1

17. 3-ketoacyl-CoA thiolase (KAT1), EC 2.3.1.9
   Acetoacetyl-CoA + Coenzyme A => 2 Acetyl-CoA  (cytosol)

Genes: WP_034668477.1, WP_005325195.1, WP_179386293.1, WP_040424920.1, WP_179387433.1, WP_179387279.1, WP_179387159.1, I6I74_RS02605, WP_179387446.1, trmB, WP_005327293.1, WP_179386916.1, WP_179387028.1, WP_100067822.1, WP_179386945.1, rsmD